Caption: Occupation of the GPCR leads to activation of PI3-kinase, phosphorylation of phosphatidylinositol bisphosphate, and activation of the phosphatidylinositol-dependent kinases (PDKs) []. PDKs then phosphorylate Akt, which initiates the remainder of the cytosolic signaling pathway: endothelial nitric oxide synthase (eNOS) is phosphorylated, leading to production of NO. NO stimulates guanylyl cyclase, and the cGMP produced activates protein kinase G (PKG) [], which causes mitoKATP opening [, –].
Paper: Cardioprotective Signaling to Mitochondria. Keith D. Garlid, et al. J Mol Cell Cardiol. ;46(6):858-866. PMC2683183, Figure 1
Pathway figure: Cardioprotective Signaling to Mitochondria
